Pathway figure: Signaling axis exploited in the phosphatase and tensin homologue deleted on chromosome 10 (PTEN) mutant mouse model of prostate tumorigenesis
Paper: Modeling Prostate Cancer in Mice: Limitations and Opportunities. Patrick J. Hensley, et al. J Androl. ;33(2):133-144. PMC3726197, Figure
Candidate Homo sapiens genes, from OCR of the figure and alias matching: PTEN, AR, BAD, MTOR

Caption: Signaling axis exploited in the phosphatase and tensin homologue deleted on chromosome 10 (PTEN) mutant mouse model of prostate tumorigenesis. Receptor-ligand complex formation initiates an intracellular signaling cascade ultimately controlling phosphorylation (activation) of the AKT survival pathway. PTEN is a phosphatase that acts by cleaving a phosphate group from PIP3,4,5 and effectively down-regulating AKT activation. Mutations in PTEN designed to mimic those detected in human disease enhance the AKT-mediated phosphorylation of target proteins, functionally contributing to a tumorigenic phenotype. Phosphorylation of the androgen receptor (AR) induces nuclear localization, binding to the androgen response region (ARR), and transcriptional regulation of target gene expression.
